Ortholog: (S)-3,5-dihydroxyphenylglycine transaminase
KEGG ortholog K16423
Symbol: hpgT, nocG
EC: 2.6.1.103

Reactions catalysed
* 4-Hydroxyphenylglyoxylate + L-Tyrosine <=> L-4-Hydroxyphenylglycine + 3-(4-Hydroxyphenyl)pyruvate (R06626)
* 3,5-Dihydroxy-phenylglycine + 2-Oxoglutarate <=> 3,5-Dihydroxyphenylglyoxylate + L-Glutamate (R06634)

Pathways
* Monobactam biosynthesis (map00261)
* Biosynthesis of vancomycin group antibiotics (map01055)
* Metabolic pathways (map01100)
* Biosynthesis of secondary metabolites (map01110)

Functional classification
* KEGG Orthology (KO) > Brite Hierarchies > Protein families: metabolism > Polyketide biosynthesis proteins
* Enzymes > 2. Transferases > 2.6  Transferring nitrogenous groups > 2.6.1  Transaminases > 2.6.1.103  (S)-3,5-dihydroxyphenylglycine transaminase
* Polyketide biosynthesis proteins > Nonribosomal peptide tailoring proteins > Aminotransferase

References
* Hojati Z et al. Structure, biosynthetic origin, and engineered biosynthesis of calcium-dependent antibiotics from Streptomyces coelicolor. Chem Biol 9:1175-87 (2002) doi:10.1016/S1074-5521(02)00252-1
* Gunsior M et al. The biosynthetic gene cluster for a monocyclic beta-lactam antibiotic, nocardicin A. Chem Biol 11:927-38 (2004) doi:10.1016/j.chembiol.2004.04.012
